Organism: Mycobacterium bovis (strain ATCC BAA-935 / AF2122/97)

Member: Phytoene synthase, gene crtB (BQ2027_MB3430C), UniProt P65861, EC 2.5.1.-
  Cofactors: ATP, Mn(2+), Mg(2+)
  Function: Involved in the biosynthesis of carotenoids. Catalyzes the condensation of two molecules of geranylgeranyl diphosphate (GGPP) to give prephytoene diphosphate (PPPP) and the subsequent rearrangement of the cyclopropylcarbinyl intermediate to yield phytoene (Probable).

Pathway: phytoene biosynthesis (carotenoid biosynthesis) in Mycobacterium bovis (strain ATCC BAA-935 / AF2122/97).
